Pathway figure: In the skeletal system, bitter receptor agonists activate TAS2Rs expressed in osteoblasts, triggering calcium signaling that causes CaM to bind with Ca²⁺, which then activates calcineurin (Cn)
Paper: Innate immune functions of bitter taste receptors across physiological systems. Xinyao Huang, et al. J Transl Med. 2026;24(NA). PMC12983526, F4

Caption: In the skeletal system, bitter receptor agonists activate TAS2Rs expressed in osteoblasts, triggering calcium signaling that causes CaM to bind with Ca²⁺, which then activates calcineurin (Cn). Cn binds to and dephosphorylates the nuclear factor of activated T cells (NFAT) transcription factor. NFAT then translocates to the nucleus to regulate gene expression. Additionally, bitter receptors, through extracellular calcium stimulation, inhibit the activity of pro-inflammatory factors and regulate the activity of immune cells (such as leukocytes, mast cells, and macrophages). In bone marrow (BM)-derived macrophages, AHL-12 may utilize TAS2R38 to attract phagocytes to biofilm formation sites, clearing planktonic bacteria, preventing the spread of infection, and participating in early immune responses. Aebutin activates bitter receptors expressed in bone marrow-derived neutrophils, regulating neutrophil migration through TAS2R126/143-ROCK-MLC2 dependent signaling pathways
